Pathway figure: Notch and Eph / ephrin signaling pathways of non-myelinating oligodendrocytes relative to corresponding ones of their myelinating counterpart
Paper: The genetic signature of perineuronal oligodendrocytes reveals their unique phenotype. Sara Szuchet, et al. Eur J Neurosci. ;34(12):1906-1922. PMC4286392, F9
Possible Homo sapiens genes, matched automatically to the figure's text: SULF2, CXCL12, CXCR4, NEO1, NOTCH1, RET, ARSB, SUMF1, CYP2D6, AUH, PLK4, RAB14, PELI1, SMARCB1, ASCL1, HEY2, SMARCA2, SMARCD3, NME1, GTF2B, GTF2F2, ASNS, AGA, KALRN

Caption: Notch and Eph / ephrin signaling pathways of non-myelinating oligodendrocytes relative to corresponding ones of their myelinating counterpart. Edge types are the same as in . (A) This network illustrates three aspects of Notch signaling (asterisk): 1, (large arrow) up-regulation of ASCL1 / MASH1; 2, (arrowhead) increased expression (> 13-fold) of HES5; 3, (small arrow) enhanced transcription of lipocalin-prostaglandin D2 synthase (L-PGDS). Inset – an OTMP+/L-PGDS+ pN-OLG demonstrating that the L-PGDS protein is synthesized by these cells. (B) The canonical pathway for the Eph / ephrin tyrosine kinases was used to highlight A2B5+/OTMP+ transcripts relative to the O4+ transcripts. Small arrows point to the up-regulated EphA receptors. Arrowhead signals the ephrin B receptor. Asterisks denote the G-coupled CXCR4 receptor and its ligand CXCL12 / SDF-1, which together with ephrin B may play a role in cell migration.
